Thioguanine
organism not stated, Comparative Toxicogenomics Database, MeSH D013866

Interactions in context:
- TPMT protein affects the metabolism of Thioguanine (PMID 16044099)
